Candidate Homo sapiens genes, from OCR of the figure and alias matching: MYD88, SIRT6, NLRP3, SIRT3, SIRT1

Caption: CHMs and natural compounds suppress the progression of AS by inhibiting the activation of NLRP3 inflammasome. Several CHMs and natural compounds suppress AS by regulating various signaling pathways, including the priming of the NLRP3 inflammasome mediated by ROS, NF-κB, and Mitogen-activated protein kinase (MAPK). Meanwhile, many upstream regulators of NLRP3 inflammasome activation such as Nrf2/HO-1, SIRTs, PI3K/AKT, PKM2, microRNAs, gut microflora, and flora-associated metabolites are involved in the anti-AS effects of CHMs and natural products. Several formulae such as Qingre Huoxue Decoction contribute to the inflammatory process of AS development by blocking the NF-κB signaling pathway. Several compounds such as oxytocin prevent AS by enhancing SIRT1/Nrf2 signaling and inhibiting NLRP3 inflammasome. Salvianolic acid A from Danshen can reduce diabetic AS by inhibiting lactic acid–dependent PKR phosphorylation. Saikosaponin-A may affect the activation of NLRP3 inflammasome and alleviate AS by targeting PI3K signaling
Paper: The NLRP3 inflammasome: a therapeutic target of phytochemicals in treating atherosclerosis (a systematic review). Yongchao Liu, et al. Front Immunol. 2025;16(NA). PMC12119316, F3
Pathway figure: CHMs and natural compounds suppress the progression of AS by inhibiting the activation of NLRP3 inflammasome
